Dnajc2: innate immunity interactions
Curated in InnateDB. Organism: Mus musculus.

- Dnajc2 interacts with Dlk1 (physical association; Dlk1 dna). chromatin immunoprecipitation assay, embryonic stem cell, embryo, PMID 25361733
- Dnajc2 interacts with Hoxb1 (physical association; Hoxb1 dna). chromatin immunoprecipitation assay, embryonic stem cell, embryo, PMID 25361733
- Dnajc2 interacts with Hoxb4 (physical association; Hoxb4 dna). chromatin immunoprecipitation assay, embryonic stem cell, embryo, PMID 25361733
- Dnajc2 interacts with Id1 (physical association). anti bait coimmunoprecipitation, embryonic stem cell, embryo, PMID 25361733
- Dnajc2 interacts with Olig2 (physical association; Olig2 dna). chromatin immunoprecipitation assay, embryonic stem cell, embryo, PMID 25361733
- Dnajc2 interacts with Otx2 (physical association; Otx2 dna). chromatin immunoprecipitation assay, embryonic stem cell, embryo, PMID 25361733
- Dnajc2 interacts with Pax6 (physical association; Pax6 dna). chromatin immunoprecipitation assay, embryonic stem cell, embryo, PMID 25361733
- Dnajc2 interacts with Sox11 (physical association; Sox11 dna). chromatin immunoprecipitation assay, embryonic stem cell, embryo, PMID 25361733
- Dnajc2 interacts with Sox4 (physical association; Sox4 dna). chromatin immunoprecipitation assay, embryonic stem cell, embryo, PMID 25361733